# T-box(Asn) regulon

Organism: Clostridium botulinum A str. ATCC 3502
Source: RegPrecise 3
Regulator type: RNA regulatory element
Size: 1 genes in 1 operons
Method: comparative genomics reconstruction; positions are relative to the first gene's start codon

Regulated operons:
- asnS. Element: CAAAAACTATGAAGA... at -301 (score 97.4). Genes: asnS (CBO0597): Asparaginyl-tRNA synthetase (EC 6.1.1.22).

Biological process: Amino acid metabolism
Effector: Asn-tRNA
Regulator family: RF00230
Regulog: T-box(Asn) - Clostridiaceae
